sodium selenide
Homo sapiens, Comparative Toxicogenomics Database, MeSH C037341

Sodium selenide results in decreased expression of protein:
- TXN (PMID 17959236)

Interactions in context:
- ABCC2 protein affects the reaction [sodium selenide results in increased transport of arsenite] (PMID 34678219)
- sodium selenide inhibits the reaction [arsenite results in increased expression of ABCC2 protein] (PMID 34678219)
- sodium selenide inhibits the reaction [arsenite results in increased expression of ABCC4 protein] (PMID 34678219)
- sodium selenide inhibits the reaction [Mercuric Chloride promotes the reaction [Lipopolysaccharides results in increased expression of NFE2L2 protein]] (PMID 17959236)
- sodium selenide inhibits the reaction [Mercuric Chloride results in increased expression of NFE2L2 protein] (PMID 17959236)
- sodium selenide inhibits the reaction [Mercuric Chloride results in decreased expression of TXN protein] (PMID 17959236)

Effects on cell and tissue processes:
- sodium selenide affects the reaction [sodium arsenite results in increased cell death], in Hep G2 Cells (PMID 32524993)
- sodium selenide results in increased cell death, in Hep G2 Cells (PMID 32524993)
- sodium selenide promotes the reaction [arsenite results in decreased cellular metabolic process], in Hepatocytes, Cell Line (PMID 34678219)
- sodium selenide results in decreased cellular metabolic process, in Hepatocytes, Cell Line (PMID 34678219)
- sodium selenide affects cellular response to arsenic-containing substance, in Hep G2 Cells (PMID 32524993)
